RAB10: innate immunity interactions
Curated in InnateDB. Organism: Homo sapiens.

- ELAVL1 interacts with RAB10 (physical association; RAB10 rna). coimmunoprecipitation, epithelial cell, cervical cancer cell line, PMID 15257295
- HNRNPD interacts with RAB10 (physical association; RAB10 rna). coimmunoprecipitation, epithelial cell, cervical cancer cell line, PMID 15257295
- RNF2 interacts with RAB10 (physical association). coimmunoprecipitation, epithelial cell, prostate gland, PMID 24457600; affinity chromatography technology, PMID 24457600